Relations of Homo sapiens CD37 in Comparative Toxicogenomics Database, through Pathway Commons

CD37 is affected by Arsenic [PMID 31135185]; all-trans-retinoic acid [PMID 33167477]; aristolochic acid A [PMID 33212167]; benzo[a]pyrene [PMID 27901495]; bis(2-ethylhexyl) phthalate [PMID 31163220]; cisplatin [PMID 27392435]; copper(II) sulfate [PMID 19549813]; diuron [PMID 35967413]; isotretinoin [PMID 20436886]; lead(0) [PMID 19921347]; nickel atom [PMID 24768652, 25583101]; paracetamol [PMID 22230336, 26690555, 33387578]; prothioconazole [PMID 35048155]; testosterone [PMID 33359661]; valproic acid [PMID 29154799].